3',5'-cyclic di-GMP biosynthesis in Vibrio cholerae serotype O1 (strain ATCC 39315 / El Tor Inaba N16961)

Class: Purine metabolism

Member: Diguanylate cyclase VdcA, gene vdcA (VC_A0956), UniProt Q9KKZ4, EC 2.7.7.65
  2 GTP = 3',3'-c-di-GMP + 2 diphosphate [RHEA:24898] PMID:18227161
  Cofactors: Mg(2+)
  Function: Diguanylate cyclase (DGC) that catalyzes the synthesis of cyclic diguanylate (c-di-GMP) via the condensation of 2 GTP molecules. Is involved in the modulation of intracellular c-di-GMP levels. Cyclic-di-GMP is a second messenger which positively regulates biofilm formation and negatively regulates virulence in V.cholerae, and is proposed to play an important role in the transition from persistence in the environment to survival in the host. Overexpression of vdcA results in increased biofilm formation, and reduced motility and virulence.
